A compound

Properties
- Formula: C13H22NO11PR2(C5H8O6PR)n

Reactions
- Protein <=> this compound (R00165)
- ATP + L-Alanine + tRNA(Ala) <=> AMP + Diphosphate + this compound (R03038, EC 6.1.1.7)
- this compound + Phosphatidylglycerol <=> tRNA(Ala) + 3-O-L-Alanyl-1-O-phosphatidylglycerol (R03039, EC 2.3.2.11)
- UDPMurNAc(oyl-L-Ala-D-gamma-Glu-L-Lys-D-Ala-D-Ala) + this compound <=> UDP-N-acetylmuramoyl-L-alanyl-gamma-D-glutamyl-N6-(L-alanyl)-L-lysyl-D-alanyl-D-alanine + tRNA(Ala) (R04613, EC 2.3.2.10)
- this compound + Undecaprenyl-diphospho-N-acetylmuramoyl-(N-acetylglucosamine)-L-alanyl-gamma-D-glutamyl-L-lysyl-D-alanyl-D-alanine <=> tRNA(Ala) + Undecaprenyl-diphospho-N-acetylmuramoyl-(N-acetylglucosamine)-L-alanyl-gamma-D-glutamyl-L-lysyl-(L-alanyl)-D-alanyl-D-alanine (R08779, EC 2.3.2.10)
- this compound + Undecaprenyl-diphospho-N-acetylmuramoyl-(N-acetylglucosamine)-L-alanyl-gamma-D-glutamyl-L-lysyl-(L-alanyl)-D-alanyl-D-alanine <=> tRNA(Ala) + Undecaprenyl-diphospho-N-acetylmuramoyl-(N-acetylglucosamine)-L-alanyl-gamma-D-glutamyl-L-lysyl-(L-alanyl-L-alanyl)-D-alanyl-D-alanine (R08780, EC 2.3.2.-)

Pathways
- Aminoacyl-tRNA biosynthesis (map00970)

The compound described above: L-Alanyl-tRNA
KEGG compound C00886
Also called: L-Alanyl-tRNA(Ala)

Comment
- Generic compound in reaction hierarchy

Cross-references
- PubChem: 4142
- ChEBI: 17732
